Automatic matches of the figure's words to Homo sapiens gene names (unchecked): OFC4, C2, C4A, CP, C3

Caption: Effects of rFc constructs on human complement. Inhibition of the classical complement pathway by Fc-μTP-L309C. High-avidity binding of C1q and subsequent depletion of C4, but no downstream activation of the complement cascade. Consequently, Fc-μTP-L309C inhibits generation of anaphylatoxins C3a and C5a, opsonization by C3b, and deposition of the terminal membrane attack complex C5b-9.
Paper: rIgG1 Fc Hexamer Inhibits Antibody-Mediated Autoimmune Disease via Effects on Complement and FcγRs. Rolf Spirig, et al. J Immunol. 2018 Apr 15;200(8):2542-2553. PMC5890536, FIGURE 9
Pathway figure: RFc constructs on human complement
